Curated chemical-gene interactions, Comparative Toxicogenomics Database (part 4 of 8)
Organism: Rattus norvegicus

- [bisphenol A co-treated with the compound co-treated with bisphenol S] results in increased expression of IGSF21 mRNA (PMID 36041667)
- [bisphenol A co-treated with the compound co-treated with bisphenol S] results in increased expression of IK mRNA (PMID 36041667)
- [bisphenol A co-treated with the compound co-treated with bisphenol S] results in increased expression of IL15RA mRNA (PMID 36041667)
- [bisphenol A co-treated with the compound co-treated with bisphenol S] results in increased expression of IL34 mRNA (PMID 36041667)
- [bisphenol A co-treated with the compound co-treated with bisphenol S] results in decreased expression of IL36RN mRNA (PMID 36041667)
- [bisphenol A co-treated with the compound co-treated with bisphenol S] results in decreased expression of IL3RA mRNA (PMID 36041667)
- [bisphenol A co-treated with the compound co-treated with bisphenol S] results in increased expression of ILF2 mRNA (PMID 36041667)
- [bisphenol A co-treated with the compound co-treated with bisphenol S] results in decreased expression of ILF3 mRNA (PMID 36041667)
- [bisphenol A co-treated with the compound co-treated with bisphenol S] results in increased expression of IMP4 mRNA (PMID 36041667)
- [bisphenol A co-treated with the compound co-treated with bisphenol S] results in decreased expression of INO80B mRNA (PMID 36041667)
- [bisphenol A co-treated with the compound co-treated with bisphenol S] results in increased expression of INSIG1 mRNA (PMID 36041667)
- [bisphenol A co-treated with the compound co-treated with bisphenol S] results in increased expression of INSIG2 mRNA (PMID 36041667)
- [bisphenol A co-treated with the compound co-treated with bisphenol S] results in increased expression of INSR mRNA (PMID 36041667)
- [bisphenol A co-treated with the compound co-treated with bisphenol S] results in decreased expression of IPO13 mRNA (PMID 36041667)
- [bisphenol A co-treated with the compound co-treated with bisphenol S] results in decreased expression of IQSEC2 mRNA (PMID 36041667)
- [bisphenol A co-treated with the compound co-treated with bisphenol S] results in increased expression of IRF3 mRNA (PMID 36041667)
- [bisphenol A co-treated with the compound co-treated with bisphenol S] results in increased expression of ITGB6 mRNA (PMID 36041667)
- [bisphenol A co-treated with the compound co-treated with bisphenol S] results in increased expression of ITPRID2 mRNA (PMID 36041667)
- [bisphenol A co-treated with the compound co-treated with bisphenol S] results in decreased expression of JAG2 mRNA (PMID 36041667)
- [bisphenol A co-treated with the compound co-treated with bisphenol S] results in decreased expression of JAML mRNA (PMID 36041667)
- [bisphenol A co-treated with the compound co-treated with bisphenol S] results in increased expression of JPH3 mRNA (PMID 36041667)
- [bisphenol A co-treated with the compound co-treated with bisphenol S] results in decreased expression of JUN mRNA (PMID 36041667)
- [bisphenol A co-treated with the compound co-treated with bisphenol S] results in increased expression of JUND mRNA (PMID 36041667)
- [bisphenol A co-treated with the compound co-treated with bisphenol S] results in decreased expression of KAT2A mRNA (PMID 36041667)
- [bisphenol A co-treated with the compound co-treated with bisphenol S] results in increased expression of KAT6B mRNA (PMID 36041667)
- [bisphenol A co-treated with the compound co-treated with bisphenol S] results in increased expression of KATNB1 mRNA (PMID 36041667)
- [bisphenol A co-treated with the compound co-treated with bisphenol S] results in increased expression of KCNA4 mRNA (PMID 36041667)
- [bisphenol A co-treated with the compound co-treated with bisphenol S] results in decreased expression of KCNA6 mRNA (PMID 36041667)
- [bisphenol A co-treated with the compound co-treated with bisphenol S] results in decreased expression of KCNA7 mRNA (PMID 36041667)
- [bisphenol A co-treated with the compound co-treated with bisphenol S] results in decreased expression of KCNC3 mRNA (PMID 36041667)
- [bisphenol A co-treated with the compound co-treated with bisphenol S] results in decreased expression of KCNG4 mRNA (PMID 36041667)
- [bisphenol A co-treated with the compound co-treated with bisphenol S] results in decreased expression of KCNH2 mRNA (PMID 36041667)
- [bisphenol A co-treated with the compound co-treated with bisphenol S] results in decreased expression of KCNH3 mRNA (PMID 36041667)
- [bisphenol A co-treated with the compound co-treated with bisphenol S] results in increased expression of KCNIP2 mRNA (PMID 36041667)
- [bisphenol A co-treated with the compound co-treated with bisphenol S] results in decreased expression of KCNJ14 mRNA (PMID 36041667)
- [bisphenol A co-treated with the compound co-treated with bisphenol S] results in decreased expression of KCNK15 mRNA (PMID 36041667)
- [bisphenol A co-treated with the compound co-treated with bisphenol S] results in decreased expression of KCNK3 mRNA (PMID 36041667)
- [bisphenol A co-treated with the compound co-treated with bisphenol S] results in decreased expression of KCTD18 mRNA (PMID 36041667)
- [bisphenol A co-treated with the compound co-treated with bisphenol S] results in decreased expression of KDM4A mRNA (PMID 36041667)
- [bisphenol A co-treated with the compound co-treated with bisphenol S] results in increased expression of KHSRP mRNA (PMID 36041667)
- [bisphenol A co-treated with the compound co-treated with bisphenol S] results in decreased expression of KIF1A mRNA (PMID 36041667)
- [bisphenol A co-treated with the compound co-treated with bisphenol S] results in increased expression of KIF1B mRNA (PMID 36041667)
- [bisphenol A co-treated with the compound co-treated with bisphenol S] results in increased expression of KIF20A mRNA (PMID 36041667)
- [bisphenol A co-treated with the compound co-treated with bisphenol S] results in increased expression of KIF3C mRNA (PMID 36041667)
- [bisphenol A co-treated with the compound co-treated with bisphenol S] results in increased expression of KIF5A mRNA (PMID 36041667)
- [bisphenol A co-treated with the compound co-treated with bisphenol S] results in decreased expression of KLF13 mRNA (PMID 36041667)
- [bisphenol A co-treated with the compound co-treated with bisphenol S] results in increased expression of KLF6 mRNA (PMID 36041667)
- [bisphenol A co-treated with the compound co-treated with bisphenol S] results in increased expression of KLHDC2 mRNA (PMID 36041667)
- [bisphenol A co-treated with the compound co-treated with bisphenol S] results in increased expression of KLK6 mRNA (PMID 36041667)
- [bisphenol A co-treated with the compound co-treated with bisphenol S] results in increased expression of KLRD1 mRNA (PMID 36041667)
- [bisphenol A co-treated with the compound co-treated with bisphenol S] results in decreased expression of KMT2D mRNA (PMID 36041667)
- [bisphenol A co-treated with the compound co-treated with bisphenol S] results in decreased expression of KPNA3 mRNA (PMID 36041667)
- [bisphenol A co-treated with the compound co-treated with bisphenol S] results in decreased expression of L3MBTL2 mRNA (PMID 36041667)
- [bisphenol A co-treated with the compound co-treated with bisphenol S] results in decreased expression of LAMA1 mRNA (PMID 36041667)
- [bisphenol A co-treated with the compound co-treated with bisphenol S] results in increased expression of LAMB2 mRNA (PMID 36041667)
- [bisphenol A co-treated with the compound co-treated with bisphenol S] results in increased expression of LAMTOR4 mRNA (PMID 36041667)
- [bisphenol A co-treated with the compound co-treated with bisphenol S] results in decreased expression of LAPTM4A mRNA (PMID 36041667)
- [bisphenol A co-treated with the compound co-treated with bisphenol S] results in decreased expression of LAYN mRNA (PMID 36041667)
- [bisphenol A co-treated with the compound co-treated with bisphenol S] results in increased expression of LCP2 mRNA (PMID 36041667)
- [bisphenol A co-treated with the compound co-treated with bisphenol S] results in decreased expression of LDAH mRNA (PMID 36041667)
- [bisphenol A co-treated with the compound co-treated with bisphenol S] results in decreased expression of LDHA mRNA (PMID 36041667)
- [bisphenol A co-treated with the compound co-treated with bisphenol S] results in increased expression of LDHB mRNA (PMID 36041667)
- [bisphenol A co-treated with the compound co-treated with bisphenol S] results in decreased expression of LDLRAD1 mRNA (PMID 36041667)
- [bisphenol A co-treated with the compound co-treated with bisphenol S] results in decreased expression of LENG1 mRNA (PMID 36041667)
- [bisphenol A co-treated with the compound co-treated with bisphenol S] results in increased expression of LGALS3BP mRNA (PMID 36041667)
- [bisphenol A co-treated with the compound co-treated with bisphenol S] results in decreased expression of LGI3 mRNA (PMID 36041667)
- [bisphenol A co-treated with the compound co-treated with bisphenol S] results in decreased expression of LIMCH1 mRNA (PMID 36041667)
- [bisphenol A co-treated with the compound co-treated with bisphenol S] results in decreased expression of LIMD2 mRNA (PMID 36041667)
- [bisphenol A co-treated with the compound co-treated with bisphenol S] results in decreased expression of LIMK1 mRNA (PMID 36041667)
- [bisphenol A co-treated with the compound co-treated with bisphenol S] results in increased expression of LIN7B mRNA (PMID 36041667)
- [bisphenol A co-treated with the compound co-treated with bisphenol S] results in decreased expression of LINGO1 mRNA (PMID 36041667)
- [bisphenol A co-treated with the compound co-treated with bisphenol S] results in increased expression of LMBR1L mRNA (PMID 36041667)
- [bisphenol A co-treated with the compound co-treated with bisphenol S] results in decreased expression of LMBRD2 mRNA (PMID 36041667)
- [bisphenol A co-treated with the compound co-treated with bisphenol S] results in decreased expression of LMLN mRNA (PMID 36041667)
- [bisphenol A co-treated with the compound co-treated with bisphenol S] results in decreased expression of LMO1 mRNA (PMID 36041667)
- [bisphenol A co-treated with the compound co-treated with bisphenol S] results in increased expression of LNP1 mRNA (PMID 36041667)
- [bisphenol A co-treated with the compound co-treated with bisphenol S] results in decreased expression of LPCAT1 mRNA (PMID 36041667)
- [bisphenol A co-treated with the compound co-treated with bisphenol S] results in increased expression of LPCAT4 mRNA (PMID 36041667)
- [bisphenol A co-treated with the compound co-treated with bisphenol S] results in decreased expression of LPGAT1 mRNA (PMID 36041667)
- [bisphenol A co-treated with the compound co-treated with bisphenol S] results in decreased expression of LRFN1 mRNA (PMID 36041667)
- [bisphenol A co-treated with the compound co-treated with bisphenol S] results in decreased expression of LRFN4 mRNA (PMID 36041667)
- [bisphenol A co-treated with the compound co-treated with bisphenol S] results in decreased expression of LRP1 mRNA (PMID 36041667)
- [bisphenol A co-treated with the compound co-treated with bisphenol S] results in increased expression of LRP3 mRNA (PMID 36041667)
- [bisphenol A co-treated with the compound co-treated with bisphenol S] results in decreased expression of LRRC2 mRNA (PMID 36041667)
- [bisphenol A co-treated with the compound co-treated with bisphenol S] results in increased expression of LRRC25 mRNA (PMID 36041667)
- [bisphenol A co-treated with the compound co-treated with bisphenol S] results in increased expression of LRRC31 mRNA (PMID 36041667)
- [bisphenol A co-treated with the compound co-treated with bisphenol S] results in decreased expression of LRRC4 mRNA (PMID 36041667)
- [bisphenol A co-treated with the compound co-treated with bisphenol S] results in decreased expression of LRRC43 mRNA (PMID 36041667)
- [bisphenol A co-treated with the compound co-treated with bisphenol S] results in decreased expression of LRRC75B mRNA (PMID 36041667)
- [bisphenol A co-treated with the compound co-treated with bisphenol S] results in increased expression of LRRN3 mRNA (PMID 36041667)
- [bisphenol A co-treated with the compound co-treated with bisphenol S] results in decreased expression of LRRTM4 mRNA (PMID 36041667)
- [bisphenol A co-treated with the compound co-treated with bisphenol S] results in increased expression of LTBP3 mRNA (PMID 36041667)
- [bisphenol A co-treated with the compound co-treated with bisphenol S] results in increased expression of LXN mRNA (PMID 36041667)
- [bisphenol A co-treated with the compound co-treated with bisphenol S] results in increased expression of LY6E mRNA (PMID 36041667)
- [bisphenol A co-treated with the compound co-treated with bisphenol S] results in decreased expression of LY6H mRNA (PMID 36041667)
- [bisphenol A co-treated with the compound co-treated with bisphenol S] results in decreased expression of LYPLA2 mRNA (PMID 36041667)
- [the compound co-treated with bisphenol S co-treated with bisphenol B co-treated with NG-Nitroarginine Methyl Ester] results in increased activity of MAOA protein (PMID 39577800)
- [the compound co-treated with bisphenol S co-treated with bisphenol B] results in increased activity of MAOA protein (PMID 39577800)
- thymoquinone inhibits the reaction [[the compound co-treated with bisphenol S co-treated with bisphenol B] results in increased activity of MAOA protein] (PMID 39577800)
- [bisphenol A co-treated with the compound co-treated with bisphenol S] results in increased expression of MAOB mRNA (PMID 36041667)
- [bisphenol A co-treated with the compound co-treated with bisphenol S] results in decreased expression of MAP1LC3A mRNA (PMID 36041667)
- [bisphenol A co-treated with the compound co-treated with bisphenol S] results in decreased expression of MAP1S mRNA (PMID 36041667)
- [bisphenol A co-treated with the compound co-treated with bisphenol S] results in decreased expression of MAP2K2 mRNA (PMID 36041667)
- [bisphenol A co-treated with the compound co-treated with bisphenol S] results in decreased expression of MAP3K10 mRNA (PMID 36041667)
- [bisphenol A co-treated with the compound co-treated with bisphenol S] results in decreased expression of MAP3K4 mRNA (PMID 36041667)
- [bisphenol A co-treated with the compound co-treated with bisphenol S] results in increased expression of MAP4K4 mRNA (PMID 36041667)
- [bisphenol A co-treated with the compound co-treated with bisphenol S] results in decreased expression of MAPK13 mRNA (PMID 36041667)
- [bisphenol A co-treated with the compound co-treated with bisphenol S] results in decreased expression of MAPK8IP1 mRNA (PMID 36041667)
- [bisphenol A co-treated with the compound co-treated with bisphenol S] results in decreased expression of MAPKAPK2 mRNA (PMID 36041667)
- [bisphenol A co-treated with the compound co-treated with bisphenol S] results in decreased expression of MAPKBP1 mRNA (PMID 36041667)
- [bisphenol A co-treated with the compound co-treated with bisphenol S] results in increased expression of MAPRE2 mRNA (PMID 36041667)
- [bisphenol A co-treated with the compound co-treated with bisphenol S] results in decreased expression of MARK1 mRNA (PMID 36041667)
- [bisphenol A co-treated with the compound co-treated with bisphenol S] results in decreased expression of MARK2 mRNA (PMID 36041667)
- [bisphenol A co-treated with the compound co-treated with bisphenol S] results in increased expression of MAT2A mRNA (PMID 36041667)
- [bisphenol A co-treated with the compound co-treated with bisphenol S] results in decreased expression of MATK mRNA (PMID 36041667)
- [bisphenol A co-treated with the compound co-treated with bisphenol S] results in increased expression of MBD2 mRNA (PMID 36041667)
- [bisphenol A co-treated with the compound co-treated with bisphenol S] results in increased expression of MBOAT7 mRNA (PMID 36041667)
- [bisphenol A co-treated with the compound co-treated with bisphenol S] results in increased expression of MBTPS1 mRNA (PMID 36041667)
- [bisphenol A co-treated with the compound co-treated with bisphenol S] results in decreased expression of MBTPS2 mRNA (PMID 36041667)
- [bisphenol A co-treated with the compound co-treated with bisphenol S] results in increased expression of MCCC2 mRNA (PMID 36041667)
- [bisphenol A co-treated with the compound co-treated with bisphenol S] results in increased expression of MCM7 mRNA (PMID 36041667)
- [bisphenol A co-treated with the compound co-treated with bisphenol S] results in decreased expression of MCRS1 mRNA (PMID 36041667)
- [bisphenol A co-treated with the compound co-treated with bisphenol S] results in increased expression of MDK mRNA (PMID 36041667)
- [bisphenol A co-treated with the compound co-treated with bisphenol S] results in decreased expression of MEAF6 mRNA (PMID 36041667)
- [bisphenol A co-treated with the compound co-treated with bisphenol S] results in decreased expression of MED12L mRNA (PMID 36041667)
- [bisphenol A co-treated with the compound co-treated with bisphenol S] results in increased expression of MED13L mRNA (PMID 36041667)
- [bisphenol A co-treated with the compound co-treated with bisphenol S] results in decreased expression of MED25 mRNA (PMID 36041667)
- [bisphenol A co-treated with the compound co-treated with bisphenol S] results in decreased expression of MEI1 mRNA (PMID 36041667)
- [bisphenol A co-treated with the compound co-treated with bisphenol S] results in decreased expression of METAP2-PS1 mRNA (PMID 36041667)
- [bisphenol A co-treated with the compound co-treated with bisphenol S] results in increased expression of METTL5 mRNA (PMID 36041667)
- [bisphenol A co-treated with the compound co-treated with bisphenol S] results in increased expression of MFGE8 mRNA (PMID 36041667)
- [bisphenol A co-treated with the compound co-treated with bisphenol S] results in increased expression of MFN2 mRNA (PMID 36041667)
- [bisphenol A co-treated with the compound co-treated with bisphenol S] results in increased expression of MFSD14B mRNA (PMID 36041667)
- [bisphenol A co-treated with the compound co-treated with bisphenol S] results in increased expression of MFSD3 mRNA (PMID 36041667)
- [bisphenol A co-treated with the compound co-treated with bisphenol S] results in decreased expression of MFSD4B1 mRNA (PMID 36041667)
- [bisphenol A co-treated with the compound co-treated with bisphenol S] results in decreased expression of MFSD8 mRNA (PMID 36041667)
- [bisphenol A co-treated with the compound co-treated with bisphenol S] results in decreased expression of MGAT4B mRNA (PMID 36041667)
- [bisphenol A co-treated with the compound co-treated with bisphenol S] results in increased expression of MGST3L1 mRNA (PMID 36041667)
- [bisphenol A co-treated with the compound co-treated with bisphenol S] results in decreased expression of MINDY2 mRNA (PMID 36041667)
- [bisphenol A co-treated with the compound co-treated with bisphenol S] results in increased expression of MINK1 mRNA (PMID 36041667)
- [bisphenol A co-treated with the compound co-treated with bisphenol S] results in increased expression of MIOX mRNA (PMID 36041667)
- [bisphenol A co-treated with the compound co-treated with bisphenol S] results in decreased expression of MIP mRNA (PMID 36041667)
- [bisphenol A co-treated with the compound co-treated with bisphenol S] results in increased expression of MIS18A mRNA (PMID 36041667)
- [bisphenol A co-treated with the compound co-treated with bisphenol S] results in decreased expression of MIXL1 mRNA (PMID 36041667)
- [bisphenol A co-treated with the compound co-treated with bisphenol S] results in increased expression of MKRN2 mRNA (PMID 36041667)
- [bisphenol A co-treated with the compound co-treated with bisphenol S] results in decreased expression of MLF2 mRNA (PMID 36041667)
- [bisphenol A co-treated with the compound co-treated with bisphenol S] results in decreased expression of MLH3 mRNA (PMID 36041667)
- [bisphenol A co-treated with the compound co-treated with bisphenol S] results in decreased expression of MLKL mRNA (PMID 36041667)
- [bisphenol A co-treated with the compound co-treated with bisphenol S] results in increased expression of MMADHC mRNA (PMID 36041667)
- [bisphenol A co-treated with the compound co-treated with bisphenol S] results in decreased expression of MMP16 mRNA (PMID 36041667)
- [bisphenol A co-treated with the compound co-treated with bisphenol S] results in increased expression of MMP17 mRNA (PMID 36041667)
- [bisphenol A co-treated with the compound co-treated with bisphenol S] results in decreased expression of MMP24 mRNA (PMID 36041667)
- [bisphenol A co-treated with the compound co-treated with bisphenol S] results in decreased expression of MOCS1 mRNA (PMID 36041667)
- [bisphenol A co-treated with the compound co-treated with bisphenol S] results in increased expression of MOK mRNA (PMID 36041667)
- [bisphenol A co-treated with the compound co-treated with bisphenol S] results in decreased expression of MON1A mRNA (PMID 36041667)
- [bisphenol A co-treated with the compound co-treated with bisphenol S] results in increased expression of MORF4L1 mRNA (PMID 36041667)
- [bisphenol A co-treated with the compound co-treated with bisphenol S] results in increased expression of MPC2 mRNA (PMID 36041667)
- [bisphenol A co-treated with the compound co-treated with bisphenol S] results in decreased expression of MPDU1 mRNA (PMID 36041667)
- [bisphenol A co-treated with the compound co-treated with bisphenol S] results in increased expression of MPI mRNA (PMID 36041667)
- [bisphenol A co-treated with the compound co-treated with bisphenol S] results in decreased expression of MRAP2 mRNA (PMID 36041667)
- [bisphenol A co-treated with the compound co-treated with bisphenol S] results in increased expression of MRPL17 mRNA (PMID 36041667)
- [bisphenol A co-treated with the compound co-treated with bisphenol S] results in decreased expression of MRPL2 mRNA (PMID 36041667)
- [bisphenol A co-treated with the compound co-treated with bisphenol S] results in increased expression of MRPL28 mRNA (PMID 36041667)
- [bisphenol A co-treated with the compound co-treated with bisphenol S] results in increased expression of MRPL32 mRNA (PMID 36041667)
- [bisphenol A co-treated with the compound co-treated with bisphenol S] results in decreased expression of MRPL52 mRNA (PMID 36041667)
- [bisphenol A co-treated with the compound co-treated with bisphenol S] results in increased expression of MRPS18A mRNA (PMID 36041667)
- [bisphenol A co-treated with the compound co-treated with bisphenol S] results in increased expression of MRPS27 mRNA (PMID 36041667)
- [bisphenol A co-treated with the compound co-treated with bisphenol S] results in decreased expression of MRPS35 mRNA (PMID 36041667)
- [bisphenol A co-treated with the compound co-treated with bisphenol S] results in increased expression of MRPS7 mRNA (PMID 36041667)
- [bisphenol A co-treated with the compound co-treated with bisphenol S] results in decreased expression of MSL1 mRNA (PMID 36041667)
- [bisphenol A co-treated with the compound co-treated with bisphenol S] results in increased expression of MSRB3 mRNA (PMID 36041667)
- [bisphenol A co-treated with the compound co-treated with bisphenol S] results in decreased expression of MT2A mRNA (PMID 36041667)
- [bisphenol A co-treated with the compound co-treated with bisphenol S] results in decreased expression of MTFR1L mRNA (PMID 36041667)
- [bisphenol A co-treated with the compound co-treated with bisphenol S] results in decreased expression of MTG2 mRNA (PMID 36041667)
- [bisphenol A co-treated with the compound co-treated with bisphenol S] results in increased expression of MTMR3 mRNA (PMID 36041667)
- [bisphenol A co-treated with the compound co-treated with bisphenol S] results in decreased expression of MTOR mRNA (PMID 36041667)
- [bisphenol A co-treated with the compound co-treated with bisphenol S] results in decreased expression of MTRFR mRNA (PMID 36041667)
- [bisphenol A co-treated with the compound co-treated with bisphenol S] results in decreased expression of MYADM mRNA (PMID 36041667)
- [bisphenol A co-treated with the compound co-treated with bisphenol S] results in increased expression of MYCL mRNA (PMID 36041667)
- [bisphenol A co-treated with the compound co-treated with bisphenol S] results in increased expression of MYDGF mRNA (PMID 36041667)
- [bisphenol A co-treated with the compound co-treated with bisphenol S] results in decreased expression of MYEF2 mRNA (PMID 36041667)
- [bisphenol A co-treated with the compound co-treated with bisphenol S] results in increased expression of MYL6 mRNA (PMID 36041667)
- [bisphenol A co-treated with the compound co-treated with bisphenol S] results in decreased expression of MYLK2 mRNA (PMID 36041667)
- [bisphenol A co-treated with the compound co-treated with bisphenol S] results in increased expression of MYRF mRNA (PMID 36041667)
- [bisphenol A co-treated with the compound co-treated with bisphenol S] results in decreased expression of MYT1L mRNA (PMID 36041667)
- [bisphenol A co-treated with the compound co-treated with bisphenol S] results in decreased expression of N4BP2L1 mRNA (PMID 36041667)
- [bisphenol A co-treated with the compound co-treated with bisphenol S] results in increased expression of NAA38 mRNA (PMID 36041667)
- [bisphenol A co-treated with the compound co-treated with bisphenol S] results in increased expression of NAA60 mRNA (PMID 36041667)
- [bisphenol A co-treated with the compound co-treated with bisphenol S] results in increased expression of NAAA mRNA (PMID 36041667)
- [bisphenol A co-treated with the compound co-treated with bisphenol S] results in increased expression of NACA mRNA (PMID 36041667)
- [bisphenol A co-treated with the compound co-treated with bisphenol S] results in decreased expression of NACAD mRNA (PMID 36041667)
- [bisphenol A co-treated with the compound co-treated with bisphenol S] results in increased expression of NACC1 mRNA (PMID 36041667)
- [bisphenol A co-treated with the compound co-treated with bisphenol S] results in decreased expression of NAGA mRNA (PMID 36041667)
- [bisphenol A co-treated with the compound co-treated with bisphenol S] results in decreased expression of NAGLT1 mRNA (PMID 36041667)
- [bisphenol A co-treated with the compound co-treated with bisphenol S] results in increased expression of NAPA mRNA (PMID 36041667)
- [bisphenol A co-treated with the compound co-treated with bisphenol S] results in increased expression of NAPSA mRNA (PMID 36041667)
- [bisphenol A co-treated with the compound co-treated with bisphenol S] results in increased expression of NAT8F5 mRNA (PMID 36041667)
- [bisphenol A co-treated with the compound co-treated with bisphenol S] results in decreased expression of NBL1 mRNA (PMID 36041667)
- [bisphenol A co-treated with the compound co-treated with bisphenol S] results in decreased expression of NCALD mRNA (PMID 36041667)
- [bisphenol A co-treated with the compound co-treated with bisphenol S] results in increased expression of NCAM1 mRNA (PMID 36041667)
- [bisphenol A co-treated with the compound co-treated with bisphenol S] results in decreased expression of NCDN mRNA (PMID 36041667)
- [bisphenol A co-treated with the compound co-treated with bisphenol S] results in increased expression of NCKAP1 mRNA (PMID 36041667)
- [bisphenol A co-treated with the compound co-treated with bisphenol S] results in decreased expression of NCL mRNA (PMID 36041667)
- [bisphenol A co-treated with the compound co-treated with bisphenol S] results in decreased expression of NCLN mRNA (PMID 36041667)
- [bisphenol A co-treated with the compound co-treated with bisphenol S] results in increased expression of NCOA1 mRNA (PMID 36041667)
- [bisphenol A co-treated with the compound co-treated with bisphenol S] results in decreased expression of NCOA5 mRNA (PMID 36041667)
- [bisphenol A co-treated with the compound co-treated with bisphenol S] results in decreased expression of NCOR2 mRNA (PMID 36041667)
- [bisphenol A co-treated with the compound co-treated with bisphenol S] results in increased expression of ND1 mRNA (PMID 36041667)
- [bisphenol A co-treated with the compound co-treated with bisphenol S] results in increased expression of ND4L mRNA (PMID 36041667)
- [bisphenol A co-treated with the compound co-treated with bisphenol S] results in increased expression of ND5 mRNA (PMID 36041667)
- [bisphenol A co-treated with the compound co-treated with bisphenol S] results in decreased expression of NDRG2 mRNA (PMID 36041667)
- [bisphenol A co-treated with the compound co-treated with bisphenol S] results in increased expression of NDUFA12 mRNA (PMID 36041667)
- [bisphenol A co-treated with the compound co-treated with bisphenol S] results in increased expression of NDUFA3 mRNA (PMID 36041667)

Compound: bisphenol F (MeSH C000611646)
